Regulator: PICK1
Type: protein
Organism: Homo sapiens
Identifier: Q9NRD5
Protein name: PRKCA-binding protein

Targets:
- PICK1 up-regulates the activity of AMPA (protein family) by binding. PMID 25784538
- PICK1 up-regulates the activity of GRIA2 by binding. PMID 25784538
- PICK1 up-regulates the activity of PRKCA by binding. PMID 16554470
- PICK1 up-regulates the activity of ASIC1 by relocalization. PMID 11802773
- PICK1 up-regulates the activity of BNC1 by relocalization. PMID 11802773